Pathway figure: NRF2 in Fibrotic Diseases: From Mechanisms to Therapeutic Approaches
Paper: Roles of NRF2 in Fibrotic Diseases: From Mechanisms to Therapeutic Approaches. Wenlong Hao, et al. Front Physiol. 2022;13:889792. PMC9203969, F1
Text mining of the figure suggests these Homo sapiens genes: KEAP1, NES, CUL3

Caption: The structures and processes involved in fibrosis. (A) Structure of the nuclear erythroid 2-related factor 2 (NRF2) protein. The NRF2-epichlorohydrin (ECH) homology (Neh) 1 domain contains a base sequence of cap-n-collar type basic leucine zipper DNA, which assists in the nuclear transfer of NRF2. The Neh2 domain contains two motifs that bind to Kelch-like ECH-associated protein 1 (KEAP1): ETGE motifs with high affinity and DLG motifs with low affinity. (B) The structure of the KEAP1 protein. KEAP1 is a homodimer. (C) It contains a Kelch repeat region that combines two motifs (ETGE and DLG) with different affinities to form a hinge–latch structure. The ETGE motif has high affinity and is considered a “hinge”. The DLG motif has a low affinity and can be regarded as a “latch”. (D) The KEAP1/NRF2 signaling pathway. Under normal conditions, NRF2 binds to KEAP1 to form an ɑ-helical conformation containing seven lysine residues and then acts as a target for the ubiquitination and cleavage of NRF2. After the ubiquitination of NRF2 by Cullin3 (Cul3), it is degraded and free KEAP1 is involved in the next round of NRF2 binding and ubiquitination. When the oxidation equilibrium is disrupted, the binding of NRF2 and KEAP1 is also affected. The “lock” structure, namely the binding between the DLG motif and the Kelch repeat domain, is destroyed. Therefore, NRF2 ubiquitination is blocked and NRF2 degradation is insufficient. As NRF2 continues to accumulate, free NRF2 is translocated to the nucleus. It can bind with antioxidant response elements to induce the expression of target genes, thus activating the body’s antioxidant defense and anti-inflammatory systems.
